Amelioration of muscle wasting by gintonin in cancer cachexia
Amelioration of muscle wasting by gintonin in cancer cachexia. Yoseph Toni Wijaya, et al. Neoplasia. 2021 Dec;23(12):1307-1317. PMC8605064, F6

A model of the molecular pathway of GT against cancer cachexia.GT binds to the LPA receptor, leading to the activation of Gαi2. Gαi2 activation inhibits TNFα-induced atrophy by repression of muscle atrophy and inflammation-related genes. In addition, GT reduces oxidative stress, inhibiting the loss of mitochondrial membrane potential.

Text mining of the figure suggests these Homo sapiens genes: ETFA, IL6, TRIM63, LPA, TNF, TNFRSF1A
